Organism: Thermotoga neapolitana DSM 4359
Source: RegPrecise 3
Regulator type: RNA regulatory element
Size: 6 genes in 1 operons
Method: comparative genomics reconstruction; positions are relative to the first gene's start codon

Regulated operons:
Operon rplU-ysxB-rpmA-ribU-rplM-rpsI
  Element: GCTTGAAGTGCGTCG... at -7 (score 19.3)
  rplU (CTN_1035): LSU ribosomal protein L21p
  ysxB (CTN_1036): FIG139598: Potential ribosomal protein
  rpmA (CTN_1037): LSU ribosomal protein L27p
  ribU (CTN_1038): Substrate-specific component RibU of riboflavin ECF transporter
  rplM (CTN_1039): LSU ribosomal protein L13p (L13Ae)
  rpsI (CTN_1040): SSU ribosomal protein S9p (S16e)

Regulon: L21_leader regulon
Biological process: Ribosome biogenesis
Regulator family: RF00559
Regulog: L21_leader - Thermotogales
